Caption: The dermal cone/fat dome structure and its role in burn-related HTS pathogenesis. Burn wounds that reach the depth of the fat dome structure are more prone to develop HTS. The fat dome is thought to be a main reservoir of ADSCs. Interactions of the burn wound fluid with ADSCs shape the healing process, and in some instances direct it down the HTS pathway. Via chemokine CCL27, burn wound fluid influences residual ADSCs in the fat dome to secrete a variety of growth factors that promote collagen synthesis, angiogenesis and granulation tissue formation in the wound bed. Additionally, fat dome ADSCs are one of the putative sources of aggressive myofibroblasts that are highly characteristic of HTS. Abbreviations: HTS - hypertrophic scarring; ADSCs - adipose-derived stem cells; VEGF - vascular endothelial growth factor; PDGF - platelet-derived growth factor; bFGF - basic fibroblast growth factor; EGF - epidermal growth factor; KGF - keratinocyte growth factor; TGF-β - transforming growth factor beta; CCL27 - chemokine CCL27. [Color figure can be viewed in the online issue, which is available at wileyonlinelibrary.com.]
Paper: Current concepts related to hypertrophic scarring in burn injuries. Ryan S. Chiang, et al. Wound Repair Regen. ;24(3):466-477. PMC5802966, Figure 1
Pathway figure: Dermal cone/fat dome structure and its role in burn-related HTS pathogenesis
